Dronabinol (part 3 of 4)
Homo sapiens, Comparative Toxicogenomics Database, MeSH D013759

- Dronabinol inhibits the reaction [[Medroxyprogesterone Acetate co-treated with Estradiol co-treated with Colforsin] results in increased secretion of PRL protein] (PMID 31154070)
- Rimonabant inhibits the reaction [Dronabinol inhibits the reaction [[Medroxyprogesterone Acetate co-treated with Estradiol co-treated with Colforsin] results in increased expression of PRL mRNA]] (PMID 31154070)
- [Dronabinol co-treated with Cannabidiol] results in increased expression of PSAT1 mRNA (PMID 26504004)
- [Dronabinol co-treated with Cannabidiol] results in increased expression of PTGS2 mRNA (PMID 26504004)
- [Dronabinol results in increased expression of PTGS2 mRNA] which results in increased chemical synthesis of Dinoprostone (PMID 11527419)
- [AM 251 co-treated with iodopravadoline] inhibits the reaction [Dronabinol results in increased phosphorylation of PTK2 protein] (PMID 31461164)
- 2-(4-morpholinyl)-8-phenyl-4H-1-benzopyran-4-one inhibits the reaction [Dronabinol results in increased localization of RAF1 protein] (PMID 12834810)
- Rimonabant inhibits the reaction [Dronabinol results in increased localization of RAF1 protein] (PMID 12834810)
- SR 144528 inhibits the reaction [Dronabinol results in increased localization of RAF1 protein] (PMID 12834810)
- [Dronabinol results in decreased susceptibility to Potassium Chloride] which results in increased expression of RASSF1 mRNA (PMID 29691375)
- [Dronabinol results in decreased susceptibility to Potassium Chloride] which results in decreased expression of RASSF10 mRNA (PMID 29691375)
- [Dronabinol results in decreased susceptibility to Potassium Chloride] which results in increased expression of RCVRN mRNA (PMID 29691375)
- Dronabinol analog inhibits the reaction [CpG ODN 2216 results in increased phosphorylation of RELA protein] (PMID 30807757)
- [Dronabinol results in decreased susceptibility to Potassium Chloride] which results in increased expression of RHO mRNA (PMID 29691375)
- Dronabinol inhibits the reaction [Guanosine Triphosphate binds to and results in increased activity of RHOA protein] (PMID 29307655)
- [Dronabinol results in decreased susceptibility to Potassium Chloride] which results in increased expression of RIT1 mRNA (PMID 29691375)
- [Dronabinol co-treated with Cannabidiol] results in increased expression of RN7SK mRNA (PMID 26504004)
- [Dronabinol co-treated with Cannabidiol] results in increased expression of RND3 mRNA (PMID 26504004)
- [Dronabinol results in decreased susceptibility to Potassium Chloride] which results in increased expression of RRAGC mRNA (PMID 29691375)
- [Dronabinol results in decreased susceptibility to Potassium Chloride] which results in decreased expression of SENP8 mRNA (PMID 29691375)
- [Dronabinol co-treated with Cannabidiol] results in increased expression of SESN2 mRNA (PMID 26504004)
- [Dronabinol results in decreased susceptibility to Potassium Chloride] which results in increased expression of SFPQ mRNA (PMID 29691375)
- Dronabinol inhibits the reaction [SLC11A2 protein results in increased uptake of Iron] (PMID 16984886)
- Dronabinol inhibits the reaction [SLC16A1 protein results in increased uptake of Butyrates] (PMID 19023563)
- [Dronabinol results in decreased susceptibility to Potassium Chloride] which results in increased expression of SLC2A9 mRNA (PMID 29691375)
- [Dronabinol results in decreased susceptibility to Potassium Chloride] which results in increased expression of SLC38A2 mRNA (PMID 29691375)
- [Dronabinol results in decreased susceptibility to Potassium Chloride] which results in decreased expression of SMIM5 mRNA (PMID 29691375)
- [Dronabinol co-treated with Cannabidiol] results in decreased expression of SQSTM1 protein (PMID 27769052)
- Dronabinol promotes the reaction [Cannabidiol results in decreased expression of SQSTM1 protein] (PMID 27769052)
- Dronabinol inhibits the reaction [Interferon-alpha results in increased phosphorylation of and results in increased activity of STAT1 protein] (PMID 30026298)
- [Cannabidiol co-treated with Dronabinol] results in increased phosphorylation of STAT3 protein (PMID 37567336)
- Dronabinol analog inhibits the reaction [CpG ODN 2216 results in increased phosphorylation of TBK1 protein] (PMID 30807757)
- [Dronabinol results in decreased susceptibility to Potassium Chloride] which results in increased expression of TEX10 mRNA (PMID 29691375)
- Dronabinol inhibits the reaction [1-Methyl-4-phenylpyridinium results in decreased expression of TFAM protein] (PMID 27366949)
- [Dronabinol results in decreased susceptibility to Potassium Chloride] which results in decreased expression of TGDS mRNA (PMID 29691375)
- Colforsin inhibits the reaction [Dronabinol results in increased expression of TGFB1 protein] (PMID 11779138)
- [Dronabinol co-treated with Cannabidiol] inhibits the reaction [TGFB1 protein results in increased expression of VIM mRNA] (PMID 32049991)
- Dronabinol inhibits the reaction [TGFB1 protein results in increased expression of VIM mRNA] (PMID 32049991)
- methylxanthine inhibits the reaction [Dronabinol results in increased expression of TGFB1 protein] (PMID 11779138)
- Pertussis Toxin inhibits the reaction [Dronabinol results in increased expression of TGFB1 protein] (PMID 11779138)
- SR 144528 inhibits the reaction [Dronabinol results in increased expression of TGFB1 protein] (PMID 11779138)
- [Dronabinol results in decreased susceptibility to Potassium Chloride] which results in decreased expression of TGIF1 mRNA (PMID 29691375)
- [Dronabinol results in decreased susceptibility to Potassium Chloride] which results in decreased expression of THAP6 mRNA (PMID 29691375)
- [Dronabinol results in decreased susceptibility to Potassium Chloride] which results in decreased expression of TIGD6 mRNA (PMID 29691375)
- 2-(2-amino-3-methoxyphenyl)-4H-1-benzopyran-4-one inhibits the reaction [Dronabinol results in increased expression of TIMP1 protein] (PMID 18159069)
- AM 251 inhibits the reaction [Dronabinol results in increased expression of TIMP1 protein] (PMID 18159069)
- [Cannabidiol co-treated with Dronabinol] results in increased expression of TIMP1 mRNA (PMID 37567336)
- [iodopravadoline co-treated with AM 251] inhibits the reaction [Dronabinol results in increased expression of TIMP1 protein] (PMID 18159069)
- iodopravadoline inhibits the reaction [Dronabinol results in increased expression of TIMP1 protein] (PMID 18159069)
- N-(2-cyclohexyloxy-4-nitrophenyl)methanesulfonamide inhibits the reaction [Dronabinol results in increased expression of TIMP1 mRNA] (PMID 16330497)
- SB 203580 inhibits the reaction [Dronabinol results in increased expression of TIMP1 protein] (PMID 18159069)
- TIMP1 results in increased susceptibility to Dronabinol (PMID 18159069)
- [Cannabidiol co-treated with Dronabinol] results in increased expression of TIMP2 mRNA (PMID 37567336)
- Dronabinol inhibits the reaction [TNF protein results in decreased expression of TJP1 protein] (PMID 27641813)
- [Dronabinol results in decreased susceptibility to Potassium Chloride] which results in decreased expression of TMEM136 mRNA (PMID 29691375)
- [Dronabinol results in decreased susceptibility to Potassium Chloride] which results in decreased expression of TMEM177 mRNA (PMID 29691375)
- Dronabinol analog inhibits the reaction [CpG ODN 2216 results in increased expression of TNF protein] (PMID 30807757)
- Dronabinol inhibits the reaction [TNF protein results in increased uptake of fluorescein isothiocyanate dextran] (PMID 27641813)
- [Dronabinol co-treated with Cannabidiol] results in increased expression of TRIB3 mRNA (PMID 26504004)
- TRIB3 results in increased susceptibility to Dronabinol (PMID 16818650)
- TRPC1 results in increased susceptibility to Dronabinol (PMID 16244107)
- TRPV2 protein results in increased susceptibility to Dronabinol (PMID 29658714)
- [Dronabinol co-treated with Cannabidiol] results in increased expression of TSC22D3 mRNA (PMID 26504004)
- ursodoxicoltaurine inhibits the reaction [Dronabinol results in increased expression of VEGFA mRNA] (PMID 31054322)
- [Cannabidiol co-treated with Dronabinol] results in decreased expression of VIM protein (PMID 37567336)
- [Dronabinol results in decreased susceptibility to Potassium Chloride] which results in decreased expression of WDR5B mRNA (PMID 29691375)
- [Dronabinol co-treated with Cannabidiol] results in increased expression of XBP1 mRNA (PMID 26504004)
- [Rimonabant co-treated with SR 144528] inhibits the reaction [Dronabinol results in increased expression of XBP1 mRNA alternative form] (PMID 31054322)
- [Dronabinol results in decreased susceptibility to Potassium Chloride] which results in increased expression of YY1 mRNA (PMID 29691375)
- [Dronabinol results in decreased susceptibility to Potassium Chloride] which results in decreased expression of ZC3H10 mRNA (PMID 29691375)
- [Dronabinol results in decreased susceptibility to Potassium Chloride] which results in decreased expression of ZCCHC9 mRNA (PMID 29691375)
- [Dronabinol results in decreased susceptibility to Potassium Chloride] which results in decreased expression of ZKSCAN7 mRNA (PMID 29691375)
- [Dronabinol results in decreased susceptibility to Potassium Chloride] which results in decreased expression of ZNF181 mRNA (PMID 29691375)
- [Dronabinol results in decreased susceptibility to Potassium Chloride] which results in increased expression of ZNF286B mRNA (PMID 29691375)
- [Dronabinol results in decreased susceptibility to Potassium Chloride] which results in decreased expression of ZNF287 mRNA (PMID 29691375)
- [Dronabinol results in decreased susceptibility to Potassium Chloride] which results in decreased expression of ZNF30 mRNA (PMID 29691375)
- [Dronabinol results in decreased susceptibility to Potassium Chloride] which results in decreased expression of ZNF396 mRNA (PMID 29691375)
- [Dronabinol results in decreased susceptibility to Potassium Chloride] which results in decreased expression of ZNF397 mRNA (PMID 29691375)
- [Dronabinol results in decreased susceptibility to Potassium Chloride] which results in decreased expression of ZNF572 mRNA (PMID 29691375)
- [Dronabinol results in decreased susceptibility to Potassium Chloride] which results in increased expression of ZNF574 mRNA (PMID 29691375)
- [Dronabinol results in decreased susceptibility to Potassium Chloride] which results in decreased expression of ZNF587B mRNA (PMID 29691375)
- [Dronabinol results in decreased susceptibility to Potassium Chloride] which results in decreased expression of ZNF606 mRNA (PMID 29691375)
- [Dronabinol results in decreased susceptibility to Potassium Chloride] which results in decreased expression of ZNF624 mRNA (PMID 29691375)
- [Dronabinol results in decreased susceptibility to Potassium Chloride] which results in decreased expression of ZNF658 mRNA (PMID 29691375)
- [Dronabinol results in decreased susceptibility to Potassium Chloride] which results in decreased expression of ZNF678 mRNA (PMID 29691375)
- [Dronabinol results in decreased susceptibility to Potassium Chloride] which results in decreased expression of ZNF691 mRNA (PMID 29691375)
- [Dronabinol results in decreased susceptibility to Potassium Chloride] which results in decreased expression of ZNF7 mRNA (PMID 29691375)
- [Dronabinol results in decreased susceptibility to Potassium Chloride] which results in decreased expression of ZNF766 mRNA (PMID 29691375)
- [Dronabinol results in decreased susceptibility to Potassium Chloride] which results in decreased expression of ZNF772 mRNA (PMID 29691375)
- [Dronabinol results in decreased susceptibility to Potassium Chloride] which results in decreased expression of ZNF813 mRNA (PMID 29691375)

Effects on cell and tissue processes:
- [cannabichromene co-treated with Dronabinol] affects actin filament organization, in Urinary Bladder, Cell Line, Tumor, Actin Cytoskeleton (PMID 33477303)
- [Dronabinol binds to and affects the activity of CNR1 protein] which results in decreased adenylate cyclase activity, in HEK293 Cells (PMID 30319418)
- Dronabinol inhibits the reaction [[3-(2-hydroxy-4-(1,1-dimethylheptyl)phenyl)-4-(3-hydroxypropyl)cyclohexanol binds to and results in increased activity of CNR1 protein] which results in decreased adenylate cyclase activity], in HEK293 Cells (PMID 30319418)
- Dronabinol results in decreased aerobic respiration, in Trophoblasts, Cell Line (PMID 31054322)
- [Dronabinol co-treated with Imiquimod] affects apoptotic process, in Monocytes, Cells, Cultured (PMID 31383729)
- Dronabinol results in increased apoptotic process, in Mammary Glands, Human, Cell Line, Tumor (PMID 24910342)
- Dronabinol results in increased apoptotic process, in Jurkat Cells (PMID 32272438)
- OGT protein affects the reaction [Dronabinol results in increased apoptotic process], in Jurkat Cells (PMID 32272438)
- Dronabinol affects the reaction [[Imiquimod co-treated with IL1B protein] results in increased astrocyte activation], in Astrocytes, Cells, Cultured (PMID 31383729)
- AKT1 gene SNP affects the reaction [Dronabinol affects behavioral fear response], in Parahippocampal Gyrus (PMID 34573260)
- Dronabinol affects behavioral fear response, in Parahippocampal Gyrus (PMID 34573260)
- Dronabinol results in increased behavioral fear response, in Amygdala (PMID 29101333)
- Dronabinol affects the reaction [[Histamine results in increased calcium channel activity] which results in increased abundance of Calcium], in Pluripotent Stem Cells, Cells, Cultured, Neurons, Cytosol (PMID 32733202)
- Dronabinol affects the reaction [[Potassium Chloride results in increased calcium channel activity] which results in increased abundance of Calcium], in Pluripotent Stem Cells, Cells, Cultured, Neurons, Cytosol (PMID 32733202)
- Dronabinol inhibits the reaction [[Potassium Chloride results in increased calcium channel activity] which results in increased uptake of Calcium], in Pluripotent Stem Cells, Cells, Cultured, Neurons (PMID 32733202)
- [Dronabinol results in increased activity of CNR1 protein] inhibits the reaction [Colforsin results in increased cAMP biosynthetic process], in CHO Cells (PMID 29549157)
- [Dronabinol results in increased activity of CNR1 protein] inhibits the reaction [[Colforsin results in increased cAMP biosynthetic process] which results in increased abundance of Cyclic AMP], in CHO Cells (PMID 29549157)
- Dronabinol affects the reaction [[[CNR1 protein affects the susceptibility to Colforsin] which affects cAMP metabolic process] which affects the abundance of Cyclic AMP], in CHO Cells (PMID 27527584)
- Dronabinol affects the reaction [[[CNR2 protein affects the susceptibility to Colforsin] which affects cAMP metabolic process] which affects the abundance of Cyclic AMP], in CHO Cells (PMID 27527584)
- carfilzomib promotes the reaction [[Dronabinol co-treated with Cannabidiol] promotes the reaction [CXCL12 protein results in increased cell chemotaxis]], in Plasma Cells, Cell Line, Tumor (PMID 27769052)
- carfilzomib promotes the reaction [[Dronabinol co-treated with Cannabidiol] promotes the reaction [PPIA protein results in increased cell chemotaxis]], in Plasma Cells, Cell Line, Tumor (PMID 27769052)
- [Dronabinol co-treated with Cannabidiol] inhibits the reaction [CXCL12 protein results in increased cell chemotaxis], in Plasma Cells, Cell Line, Tumor (PMID 27769052)
- [Dronabinol co-treated with Cannabidiol] inhibits the reaction [PPIA protein results in increased cell chemotaxis], in Plasma Cells, Cell Line, Tumor (PMID 27769052)
- [Dronabinol co-treated with Cannabidiol] promotes the reaction [carfilzomib inhibits the reaction [CXCL12 protein results in increased cell chemotaxis]], in Plasma Cells, Cell Line, Tumor (PMID 27769052)
- [Dronabinol co-treated with Cannabidiol] promotes the reaction [carfilzomib inhibits the reaction [PPIA protein results in increased cell chemotaxis]], in Plasma Cells, Cell Line, Tumor (PMID 27769052)
- [Dronabinol co-treated with Cannabidiol] promotes the reaction [PPIA protein results in increased cell chemotaxis], in Plasma Cells, Cell Line, Tumor (PMID 27769052)
- Dronabinol inhibits the reaction [CXCL12 protein results in increased cell chemotaxis], in Plasma Cells, Cell Line, Tumor (PMID 27769052)
- Dronabinol inhibits the reaction [PPIA protein results in increased cell chemotaxis], in Plasma Cells, Cell Line, Tumor (PMID 27769052)
- Dronabinol results in decreased cell chemotaxis, in Trophoblasts, Cell Line, Transformed (PMID 28578322)
- Rimonabant inhibits the reaction [Dronabinol results in decreased cell chemotaxis], in Trophoblasts, Cell Line, Transformed (PMID 28578322)
- [SR 144528 co-treated with Rimonabant] inhibits the reaction [Dronabinol results in decreased cell chemotaxis], in Trophoblasts, Cell Line, Transformed (PMID 28578322)
- SR 144528 inhibits the reaction [Dronabinol results in decreased cell chemotaxis], in Trophoblasts, Cell Line, Transformed (PMID 28578322)
- [Dronabinol results in decreased cellular response to amyloid-beta] which results in decreased cell death, in Neurons, Cell Line, Tumor (PMID 31104297)
- Dronabinol results in increased cell maturation, in Jurkat Cells (PMID 32272438)
- [Dronabinol results in increased cell maturation] which results in increased expression of ITGAX protein, in Jurkat Cells (PMID 32272438)
- OGT protein affects the reaction [Dronabinol results in increased cell maturation], in Jurkat Cells (PMID 32272438)
- OGT protein affects the reaction [[Dronabinol results in increased cell maturation] which results in increased expression of ITGAX protein], in Jurkat Cells (PMID 32272438)
- 2-(2-amino-3-methoxyphenyl)-4H-1-benzopyran-4-one inhibits the reaction [Dronabinol results in increased cell migration], in Adipose Tissue, Mesenchymal Stem Cells (PMID 29285308)
- AM 251 inhibits the reaction [Dronabinol results in increased cell migration], in Adipose Tissue, Mesenchymal Stem Cells (PMID 29285308)
- Dronabinol results in decreased cell migration, in Placenta, Trophoblasts, Cell Line, Spheroids, Cellular (PMID 31471547)
- Dronabinol results in decreased cell migration, in Trophoblasts, Cell Line, Transformed (PMID 28578322)
- Dronabinol results in decreased cell migration, in Placenta, Cell Line, Tumor (PMID 28578322)
- Dronabinol results in increased cell migration, in Adipose Tissue, Mesenchymal Stem Cells (PMID 29285308)
- iodopravadoline inhibits the reaction [Dronabinol results in increased cell migration], in Adipose Tissue, Mesenchymal Stem Cells (PMID 29285308)
- Rimonabant inhibits the reaction [Dronabinol results in decreased cell migration], in Trophoblasts, Cell Line, Transformed (PMID 28578322)
- Rimonabant inhibits the reaction [Dronabinol results in decreased cell migration], in Placenta, Cell Line, Tumor (PMID 28578322)
- [SR 144528 co-treated with Rimonabant] inhibits the reaction [Dronabinol results in decreased cell migration], in Trophoblasts, Cell Line, Transformed (PMID 28578322)
- [SR 144528 co-treated with Rimonabant] inhibits the reaction [Dronabinol results in decreased cell migration], in Placenta, Cell Line, Tumor (PMID 28578322)
- [Cannabidiol co-treated with Dronabinol] results in decreased cell population proliferation, in A549 Cells (PMID 32049991)
- [Cannabidiol co-treated with Dronabinol] results in decreased cell population proliferation, in Lung, Cell Line, Tumor (PMID 32049991)
- Dronabinol results in decreased cell population proliferation, in HT29 Cells (PMID 32752303)
- Dronabinol results in decreased cell population proliferation, in A549 Cells (PMID 32049991)
- Dronabinol results in decreased cell population proliferation, in Lung, Cell Line, Tumor (PMID 32049991)
- Pertussis Toxin inhibits the reaction [[Cannabidiol co-treated with Dronabinol] results in decreased cell population proliferation], in A549 Cells (PMID 32049991)
- Pertussis Toxin inhibits the reaction [[Cannabidiol co-treated with Dronabinol] results in decreased cell population proliferation], in Lung, Cell Line, Tumor (PMID 32049991)
- Pertussis Toxin inhibits the reaction [Dronabinol results in decreased cell population proliferation], in A549 Cells (PMID 32049991)
- Pertussis Toxin inhibits the reaction [Dronabinol results in decreased cell population proliferation], in Lung, Cell Line, Tumor (PMID 32049991)
- alpha-Tocopherol inhibits the reaction [Dronabinol results in decreased cellular metabolic process], in Breast, Cell Line, Tumor (PMID 29940172)
- Cisplatin promotes the reaction [Dronabinol results in decreased cellular metabolic process], in Breast, Cell Line, Tumor (PMID 29940172)
- Dronabinol affects the reaction [[ERBB2 protein binds to CNR2 protein] which affects cellular metabolic process], in HEK293 Cells (PMID 30733293)
- [Dronabinol co-treated with Cannabidiol] results in increased cellular metabolic process, in THP-1 Cells (PMID 32244040)
- [Dronabinol co-treated with iodopravadoline] results in decreased cellular metabolic process, in HT29 Cells (PMID 32752303)
- Dronabinol inhibits the reaction [Adenosine results in increased cellular metabolic process], in MCF-7 Cells (PMID 29360751)
- Dronabinol inhibits the reaction [APP protein modified form results in decreased cellular metabolic process], in Neurons, Cell Line, Tumor (PMID 28721267)
- Dronabinol inhibits the reaction [Arbutin results in increased cellular metabolic process], in MCF-7 Cells (PMID 29360751)
- Dronabinol inhibits the reaction [Estradiol results in increased cellular metabolic process], in MCF-7 Cells (PMID 29360751)
- Dronabinol inhibits the reaction [HTT protein alternative form results in decreased cellular metabolic process], in Neurons, Cell Line, Tumor (PMID 28853159)
- Dronabinol inhibits the reaction [Plant Extracts results in increased cellular metabolic process], in MCF-7 Cells (PMID 29360751)
- Dronabinol results in decreased cellular metabolic process, in HT29 Cells (PMID 32752303)
- Dronabinol results in decreased cellular metabolic process, in Blood Cells, Tumor Cells, Cultured (PMID 32272438)
- Dronabinol results in decreased cellular metabolic process, in Breast, Cell Line, Tumor (PMID 29940172, 30733293)
- Dronabinol results in decreased cellular metabolic process, in MCF-7 Cells (PMID 29940172)
- [Dronabinol results in increased susceptibility to trametinib] which results in decreased cellular metabolic process, in Melanocytes, Cell Line, Tumor (PMID 30339727)
- [Lapatinib co-treated with Dronabinol] results in decreased cellular metabolic process, in Breast, Cell Line, Tumor (PMID 29940172)
- OGT protein affects the reaction [Dronabinol results in decreased cellular metabolic process], in Blood Cells, Tumor Cells, Cultured (PMID 32272438)
- SR 144528 affects the reaction [Dronabinol affects the reaction [[ERBB2 protein binds to CNR2 protein] which affects cellular metabolic process]], in HEK293 Cells (PMID 30733293)
- SR 144528 inhibits the reaction [Dronabinol results in decreased cellular metabolic process], in Breast, Cell Line, Tumor (PMID 29940172, 30733293)
- [Tamoxifen co-treated with Dronabinol] results in decreased cellular metabolic process, in Breast, Cell Line, Tumor (PMID 29940172)
- Dronabinol results in decreased cellular response to amyloid-beta, in Neurons, Cell Line, Tumor (PMID 31104297)
- Dronabinol affects cellular response to toxic substance, in MCF-7 Cells (PMID 23494106)
- Dronabinol affects cellular response to toxic substance, in Mouth Mucosa, Epithelial Cells, Cell Line, Tumor (PMID 23494106)
- Dronabinol results in decreased chorionic trophoblast cell development, in Trophoblasts, Cells, Cultured (PMID 26070387)
- AM 281 inhibits the reaction [Dronabinol results in increased cysteine-type endopeptidase activity], in Placenta, Trophoblasts, Cell Line, Tumor (PMID 31730886)
- benzyloxycarbonylvalyl-alanyl-aspartyl fluoromethyl ketone inhibits the reaction [Dronabinol results in increased cysteine-type endopeptidase activity], in Placenta, Trophoblasts, Cell Line, Tumor (PMID 31730886)
- Dronabinol results in increased cysteine-type endopeptidase activity, in Placenta, Trophoblasts, Cell Line, Tumor (PMID 31730886)
- iodopravadoline inhibits the reaction [Dronabinol results in increased cysteine-type endopeptidase activity], in Placenta, Trophoblasts, Cell Line, Tumor (PMID 31730886)
- Dronabinol inhibits the reaction [[Medroxyprogesterone Acetate co-treated with Estradiol co-treated with Colforsin] results in increased decidualization], in Endometrium, Stromal Cells, Cells (PMID 31154070)
- 3-(2-hydroxy-4-(1,1-dimethylheptyl)phenyl)-4-(3-hydroxypropyl)cyclohexanol inhibits the reaction [[Dronabinol binds to and results in increased activity of GPR18 protein] which results in increased desensitization of G protein-coupled receptor signaling pathway by arrestin], in CHO Cells (PMID 27429655)
- [Dronabinol binds to and results in increased activity of GPR18 protein] which results in increased desensitization of G protein-coupled receptor signaling pathway by arrestin, in CHO Cells (PMID 27429655)
- Dronabinol inhibits the reaction [[lysophosphatidylinositol binds to and results in increased activity of GPR55 protein] which results in increased desensitization of G protein-coupled receptor signaling pathway by arrestin], in CHO Cells (PMID 27429655)
- Dronabinol affects determination of affect, in Amygdala (PMID 26647971)
- Dronabinol affects determination of affect, in Amygdala, Prefrontal Cortex, Neural Pathways (PMID 26647971)
- Dronabinol affects DNA methylation, in Jurkat Cells (PMID 32272438)
- Dronabinol affects DNA methylation, in Blood Cells, Tumor Cells, Cultured (PMID 32272438)
- [Dronabinol affects DNA methylation] which results in decreased methylation of CXCL8 gene, in Jurkat Cells (PMID 32272438)
- [Dronabinol affects DNA methylation] which results in decreased methylation of GNPDA2 gene, in Jurkat Cells (PMID 32272438)
- [Dronabinol affects DNA methylation] which results in decreased methylation of HDAC6 gene, in Jurkat Cells (PMID 32272438)
- [Dronabinol affects DNA methylation] which results in decreased methylation of IL2RG gene, in Jurkat Cells (PMID 32272438)
- [Dronabinol affects DNA methylation] which results in decreased methylation of NDUFB9 gene, in Jurkat Cells (PMID 32272438)
- [Dronabinol affects DNA methylation] which results in decreased methylation of OAZ2 gene, in Jurkat Cells (PMID 32272438)
- [Dronabinol affects DNA methylation] which results in decreased methylation of OGT gene, in Jurkat Cells (PMID 32272438)
- [Dronabinol affects DNA methylation] which results in decreased methylation of PBK gene, in Jurkat Cells (PMID 32272438)
- [Dronabinol affects DNA methylation] which results in decreased methylation of SEL1L gene, in Jurkat Cells (PMID 32272438)
- [Dronabinol affects DNA methylation] which results in decreased methylation of SH3BGRL gene, in Jurkat Cells (PMID 32272438)
- [Dronabinol affects DNA methylation] which results in increased methylation of AIMP1 gene, in Jurkat Cells (PMID 32272438)
- [Dronabinol affects DNA methylation] which results in increased methylation of CD3D gene, in Jurkat Cells (PMID 32272438)
- [Dronabinol affects DNA methylation] which results in increased methylation of FEZ2 gene, in Jurkat Cells (PMID 32272438)
- [Dronabinol affects DNA methylation] which results in increased methylation of GPRC6A gene, in Jurkat Cells (PMID 32272438)
- [Dronabinol affects DNA methylation] which results in increased methylation of P4HA1 gene, in Jurkat Cells (PMID 32272438)
- [Dronabinol affects DNA methylation] which results in increased methylation of RAD51B gene, in Jurkat Cells (PMID 32272438)
- [Dronabinol affects DNA methylation] which results in increased methylation of RSKR gene, in Jurkat Cells (PMID 32272438)
- [Dronabinol affects DNA methylation] which results in increased methylation of TNFSF12 gene, in Jurkat Cells (PMID 32272438)
